MNXR150450: sophoraflavanone-B,NADPH:oxygen oxidoreductase (2'-hydroxylating)

Reaction: H(+) + sophoraflavanone B + O2 + NADPH = leachianone G + NADP(+) + H2O
Mass and charge balanced.
Compounds:
- H(+) (MNXM1; mnx:PROTON), H, charge 1, SMILES [H+]
- sophoraflavanone B (MNXM732931; chebi:50207), C20H20O5, charge 0, SMILES CC(C)=CCC1=C2O[C@H](C3=CC=C(O)C=C3)CC(=O)C2=C(O)C=C1O
- O2 (MNXM735438; chebi:15379), O2, charge 0, SMILES O=O
- NADPH (MNXM738702; chebi:57783), C21H26N7O17P3, charge -4, SMILES NC(=O)C1=CN([C@@H]2O[C@H](COP(=O)([O-])OP(=O)([O-])OC[C@H]3O[C@@H](N4C=NC5=C4N=CN=C5N)[C@H](OP(=O)([O-])[O-])[C@@H]3O)[C@@H](O)[C@H]2O)C=CC1
- leachianone G (MNXM2250; chebi:50208), C20H20O6, charge 0, SMILES CC(C)=CCC1=C2O[C@H](C3=CC=C(O)C=C3O)CC(=O)C2=C(O)C=C1O
- NADP(+) (MNXM5; chebi:58349), C21H25N7O17P3, charge -3, SMILES NC(=O)C1=CC=C[N+]([C@@H]2O[C@H](COP(=O)([O-])OP(=O)([O-])OC[C@H]3O[C@@H](N4C=NC5=C4N=CN=C5N)[C@H](OP(=O)([O-])[O-])[C@@H]3O)[C@@H](O)[C@H]2O)=C1
- H2O (WATER; mnx:WATER), H2O, charge 0, SMILES [H]O[H]
EC numbers: 1.14.13.103 (Transferred entry: 1.14.14.142)

The same reaction in each source database:
- ModelSEED rxn14186 (sophoraflavanone-B,NADPH:oxygen oxidoreductase (2'-hydroxylating); 8-DMAN 2'-hydroxylase; 8-dimethylallylnaringenin 2'-hydroxylase; R08922): NADPH + O2 + H+ + Flavaprenin = H2O + NADP + Leachianone G
- ModelSEED rxn35616 (8-dimethylallylnaringenin 2'-hydroxylase; 1.14.13.103-RXN.r.metaexp.NADP_NADPH; 8-DMAN 2'-hydroxylase; sophoraflavanone-B,NADPH:oxygen oxidoreductase (2'-hydroxylating)): NADPH + O2 + H+ + Flavaprenin = H2O + NADP + Leachianone G
